Schematic diagram illustrating the mechanism by which vagus nerve stimulation (VNS) suppresses microglial pyroptosis after ischemic stroke by modulating osteopontin (OPN) expression and targeting the NLRP3 inflammasome pathway
Vagus nerve stimulation inhibits pyroptosis and improves outcome of cerebral ischemic stroke by upregulating osteopontin (SPP1) to disturb ASC oligomerization. Jun Wen, et al. BMC Med. 2025;23(NA). PMC12235890, F9

Schematic diagram illustrating the mechanism by which vagus nerve stimulation (VNS) suppresses microglial pyroptosis after ischemic stroke by modulating osteopontin (OPN) expression and targeting the NLRP3 inflammasome pathway. VNS treatment induced upregulation of osteopontin (OPN) expression following ischemic stroke. OPN may bind to apoptosis-associated speck-like protein containing a CARD (ASC), thereby inhibiting ASC oligomerization and subsequent assembly of the NLRP3 inflammasome. This leads to reduced caspase-1 activation, suppressing the cleavage of pro-IL-1β and pro-IL-18 into their mature pro-inflammatory forms (IL-1β and IL-18), as well as inhibiting gasdermin D (GSDMD)-mediated pyroptosis. As a result, microglial pyroptosis is attenuated, contributing to improved neurological outcomes after ischemic brain injury

Automatic matches of the figure's words to Homo sapiens gene names (unchecked): NLRP3, SPP1, STS, PYCARD, IL1A, IL1B, GSDMD, IL18
